MNXR159911: O antigen flippase

Reaction: Periplasmic O antigen group O:38 repeat unit on undecaprenyl diphosphate carrier [side 1] = Periplasmic O antigen group O:38 repeat unit on undecaprenyl diphosphate carrier [side 2]
Mass and charge balanced. Transport between compartments.
Compounds:
- Periplasmic O antigen group O:38 repeat unit on undecaprenyl diphosphate carrier (MNXM1094364; biggM:udcdpgalnac_b1_3_glc_b1_2_glcnac_b1_4_gal_b1_4_gal)

The same reaction in each source database:
- BiGG OA38F (O antigen flippase): Periplasmic O antigen group O:38 repeat unit on undecaprenyl diphosphate carrier [periplasm] = Periplasmic O antigen group O:38 repeat unit on undecaprenyl diphosphate carrier [cytosol]
